Organism: Staphylococcus aureus subsp. aureus USA300_TCH1516
Source: Abasy Atlas

Targets (8):
- Sauraur_010100004482, accessory gene regulator protein B
- Sauraur_010100004477, accessory gene regulator protein D
- Sauraur_010100004467, accessory gene regulator protein A
- Sauraur_010100004472, accessory gene regulator protein C
- USA300HOU_2034, accessory gene regulator protein C
- USA300HOU_2035, accessory gene regulator protein A
- agrB (USA300HOU_2032), accessory gene regulator protein B
- USA300HOU_2033, accessory gene regulator protein D

Regulon: USA300HOU_0689 regulon
